Type: synthetic organic, approved drug

Targets:
1. CaCC [ANO1] (inhibitor, inhibition, non-selective; human)
2. Cav1.2 [CACNA1C] (channel blocker, antagonist; pIC50 4.9; human; PMID 10991994)
3. Cav2.1 [Cacna1a] (channel blocker, antagonist; pIC50 6.5; rat; PMID 10665814)
4. Cav2.3 [Cacna1e] (gating inhibitor, pore blocker; pIC50 6.4; rat; PMID 10665814)
5. Cav3.1 [CACNA1G] (channel blocker, antagonist, non-selective; pIC50 6.0-6.6; human; PMID 10991994)
6. Cav3.2 [CACNA1H] (channel blocker, pore blocker, non-selective; pIC50 5.9-7.2; human; PMID 10991994)
7. Cav3.3 [CACNA1I] (channel blocker, antagonist, non-selective; pIC50 5.8; human; PMID 10991994)
8. CatSper1 [CATSPER1] (channel blocker, inhibition, selective; pIC50 4.4-4.5; human; PMID 21412338)
9. CatSper2 [CATSPER2] (channel blocker, inhibition; pIC50 4.4-4.5; human; PMID 21412338)
10. CatSper3 [CATSPER3] (channel blocker, inhibition; pIC50 4.4-4.5; human; PMID 21412338)
11. CatSper4 [CATSPER4] (channel blocker, inhibition; pIC50 4.4-4.5; human; PMID 21412338)
12. VRAC (channel blocker, non-selective; human)

Ligand: mibefradil